MNXR143903: 13(S)-hydroperoxylinolenate reductase

Reaction: 2 H(+) + (13S)-hydroperoxy-(9Z,11E,15Z)-octadecatrienoate + NADPH = NADP(+) + 13(S)-HOTrE + H2O
Mass and charge balanced.
EC numbers: 1.11.1

The same reaction in each source database:
- MetaCyc RXN-13945 (13(S)-hydroperoxylinolenate reductase): 13(S)-HOTrE(alpha) + H2O + NADP+ <= 13(S)-HpOTre + NADPH + H+
- ModelSEED rxn41984 (13(S)-hydroperoxylinolenate reductase): H2O + NADP + 13(S)-HOT = NADPH + H+ + 13(S)-HPOT
